Kinetic measurements of one enzymatic reaction
Haemophilus influenzae: ribitol-5-phosphate 2-dehydrogenase (NADP+) (EC 1.1.1.405). Source: Bifunctional catalysis by CDP-ribitol synthase: convergent recruitment of reductase and cytidylyltransferase activities in Haemophilus influenzae and Staphylococcus aureus (PMID 15362865).
  reverse direction; rate law Theorell-Chance Bi Bi; recombinant; pH 7.2, 22 °C; Kd(NADPH) 3.34e-05 ± 1.12e-05 M, Km(NADPH) 7.06e-06 ± 1.89e-06 M, concentration(NADPH) 5e-06 to 6e-05 M, concentration(D-Ribulose 5-phosphate) 5e-05 to 0.0008 M, kcat/Km(D-Ribulose 5-phosphate) 7.02e+04 M^-1 s^-1, kcat 7.41 ± 0.41 s^-1, concentration(unknown compound) 2.26e-09 M, Km(D-Ribulose 5-phosphate) 0.000106 ± 2.4e-05 M, kcat/Km(NADPH) 1.05e+06 M^-1 s^-1
  reverse direction; rate law Competitive product inhibition; recombinant; pH 7.2, 22 °C; concentration(unknown compound) 2.26e-09 M, Km(NADPH) 7.06e-06 ± 1.89e-06 M, concentration(NADP+) 0 to 0.0008 M, Ki(NADP+) 0.000173 ± 2.6e-05 M, concentration(D-Ribulose 5-phosphate) 0.0002 M, kcat 7.41 ± 0.41 s^-1, concentration(NADPH) 5e-06 to 5e-05 M
  reverse direction; rate law Mixed noncompetitive product inhibition; recombinant; pH 7.2, 22 °C; Km(D-Ribulose 5-phosphate) 0.000106 ± 2.4e-05 M, Ki(NADP+) 0.00043 ± 2.4e-05 M, concentration(NADP+) 0 to 0.0008 M, kcat 7.41 ± 0.41 s^-1, concentration(D-Ribulose 5-phosphate) 5e-05 to 0.0005 M, concentration(NADPH) 2e-05 M, concentration(unknown compound) 2.26e-09 M
  reverse direction; rate law Mixed noncompetitive product inhibition; recombinant; pH 7.2, 22 °C; concentration(unknown compound) 2.26e-09 M, concentration(NADPH) 5e-06 to 5e-05 M, kcat 7.41 ± 0.41 s^-1, Km(NADPH) 7.06e-06 ± 1.89e-06 M, concentration(D-Ribitol 5-phosphate) 0 to 0.0004 M, Ki(D-Ribitol 5-phosphate) 0.00014 ± 7.1e-06 M, concentration(D-Ribulose 5-phosphate) 0.0002 M
  reverse direction; rate law Competitive product inhibition; recombinant; pH 7.2, 22 °C; Ki(D-Ribitol 5-phosphate) 4.61e-05 ± 6.6e-06 M, kcat 7.41 ± 0.41 s^-1, concentration(NADPH) 2e-05 M, Km(D-Ribulose 5-phosphate) 0.000106 ± 2.4e-05 M, concentration(D-Ribitol 5-phosphate) 0 to 0.0004 M, concentration(D-Ribulose 5-phosphate) 5e-05 to 0.0005 M, concentration(unknown compound) 2.26e-09 M
  reverse direction
Haemophilus influenzae: ribitol-5-phosphate 2-dehydrogenase (NADP+) (EC 1.1.1.405), bcs1 (Q48230). Source: acs1 of Haemophilus influenzae type a capsulation locus region II encodes a bifunctional ribulose 5-phosphate reductase- CDP-ribitol pyrophosphorylase (PMID 10094675).
  reverse direction; rate law Michaelis-Menten; recombinant; pH 7.1, 30 °C; Km(D-Ribulose 5-phosphate) 0.0004 M, concentration(D-Ribulose 5-phosphate) 0.0001 to 0.001 M, concentration(NADPH) 0.000125 M, Vmax 0.0001592 mol s^-1 g^-1
  reverse direction; activated by CTP; rate law Michaelis-Menten; recombinant; pH 7.1, 30 °C; concentration(NADPH) 0.000125 M, Km(D-Ribulose 5-phosphate) 5e-05 M, Vmax 0.000465 mol s^-1 g^-1, Activation constant(CTP) 2e-06 M, concentration(D-Ribulose 5-phosphate) 1.25e-05 to 0.0002 M, concentration(CTP) 5e-05 M
  reverse direction; activated by CTP; recombinant; pH 7.1, 30 °C; concentration(NADPH) 0 to 0.000125 M, concentration(CTP) 5e-05 M, concentration(D-Ribulose 5-phosphate) 0.0002 M, Km(NADPH) 1e-05 M
Haemophilus influenzae: ribitol-5-phosphate 2-dehydrogenase (NADP+) (EC 1.1.1.405), bcs1 (Q48230). Source: Reduction precedes cytidylyl transfer without substrate channeling in distinct active sites of the bifunctional CDP-ribitol synthase from Haemophilus influenzae (PMID 11305920).
  reverse direction; activated by CTP; rate law Michaelis-Menten; recombinant; pH 7.2, 25 °C; kcat 22 ± 0.6 s^-1, concentration(CTP) 8.5e-05 M, kcat/Km(D-Ribulose 5-phosphate) 2.9e+05 M^-1 s^-1, Km(D-Ribulose 5-phosphate) 7.6e-05 ± 5.2e-06 M
  reverse direction; activated by CTP; rate law Michaelis-Menten; recombinant; pH 7.2, 25 °C; kcat/Km(NADPH) 5e+05 M^-1 s^-1, concentration(CTP) 8.5e-05 M, Km(NADPH) 4.4e-05 ± 4.8e-06 M, kcat 22 ± 0.6 s^-1
  reverse direction; activated by CTP
  reverse direction; activated by CTP; rate law Michaelis-Menten; recombinant; pH 7.2, 25 °C; concentration(CTP) 8.5e-05 M, Km(D-Ribulose 5-phosphate) 4.2e-05 M, kcat 26 s^-1
  reverse direction; activated by CTP; rate law Michaelis-Menten; recombinant; pH 7.2, 25 °C; concentration(CTP) 8.5e-05 M, kcat 26 s^-1, Km(NADPH) 2.5e-05 M
Staphylococcus aureus: ribitol-5-phosphate 2-dehydrogenase (NADP+) (EC 1.1.1.405). Source: Bifunctional catalysis by CDP-ribitol synthase: convergent recruitment of reductase and cytidylyltransferase activities in Haemophilus influenzae and Staphylococcus aureus (PMID 15362865).
  reverse direction; rate law Ordered Bi Bi; recombinant; pH 7.2, 22 °C; concentration(D-Ribulose 5-phosphate) 1.5e-05 to 0.00024 M, concentration(NADPH) 2e-06 to 1.6e-05 M, concentration(unknown compound) 5e-09 M, kcat 0.79 ± 0.06 s^-1, Km(D-Ribulose 5-phosphate) 2.85e-05 ± 1.31e-05 M, Km(NADPH) 6.74e-06 ± 1.64e-06 M, kcat/Km(NADPH) 1.17e+05 M^-1 s^-1, Kd(NADPH) 2.14e-05 ± 1.17e-05 M, kcat/Km(D-Ribulose 5-phosphate) 2.77e+04 M^-1 s^-1
  reverse direction; rate law Competitive product inhibition; recombinant; pH 7.2, 22 °C; concentration(NADPH) 5e-06 to 5e-05 M, Km(NADPH) 6.74e-06 ± 1.64e-06 M, kcat 0.79 ± 0.06 s^-1, Ki(NADP+) 9.68e-05 ± 1.62e-05 M, concentration(unknown compound) 5e-09 M, concentration(NADP+) 0 to 0.0008 M, concentration(D-Ribulose 5-phosphate) 6e-05 M
  reverse direction; rate law Mixed noncompetitive product inhibition; recombinant; pH 7.2, 22 °C; Ki(NADP+) 4.03e-07 ± 1.01e-07 M, Km(D-Ribulose 5-phosphate) 2.85e-05 ± 1.31e-05 M, concentration(NADPH) 1e-05 M, kcat 0.79 ± 0.06 s^-1, concentration(D-Ribulose 5-phosphate) 1.5e-05 to 0.00025 M, Ki(NADP+) 0.00031 ± 0.00013 M, concentration(NADP+) 0 to 0.0008 M, concentration(unknown compound) 5e-09 M
Staphylococcus aureus: ribitol-5-phosphate 2-dehydrogenase (NADP+) (EC 1.1.1.405), tarJ' (Q2G1C4), tarI' (Q2G2C4). Source: Duplication of teichoic acid biosynthetic genes in Staphylococcus aureus leads to functionally redundant poly(ribitol phosphate) polymerases (PMID 18556787).
  reverse direction; recombinant; pH 7.2, 22 °C; Km(NADPH) 6.21e-06 ± 1.07e-06 M, kcat 0.41 ± 0.01 s^-1, kcat/Km(D-Ribulose 5-phosphate) 3.73e+04 M^-1 s^-1, concentration(D-Ribulose 5-phosphate) 1.5e-05 to 0.00024 M, kcat/Km(NADPH) 6.6e+04 M^-1 s^-1, concentration(NADPH) 2e-06 to 1.6e-05 M, Km(D-Ribulose 5-phosphate) 1.1e-05 ± 9e-07 M

Reaction: NADP+ + D-Ribitol 5-phosphate <-> H+ + NADPH + D-Ribulose 5-phosphate (SABIO-RK)